MT1XP1 (Homo sapiens): relations recorded in Comparative Toxicogenomics Database

MT1XP1 is affected by aristolochic acid A [PMID 33212167].